oryzine A, oryzine B biosynthetic gene cluster from Aspergillus oryzae RIB40 (MIBiG BGC0001996)

Organism: Aspergillus oryzae RIB40 (NCBI taxon 510516)
Biosynthetic class: other
Locus: NC_036442.1, positions 2952940-3000000
Annotation: completeness unknown, quality questionable.

Compounds
- oryzine A: C11H16O4, 212.1049 Da; SMILES CCCC[C@H]1OC(C([C@@H](C(O)=O)C1)=C)=O
- oryzine B: C11H14O4, 210.0892 Da; SMILES CCCCC1OC(C(C(C(O)=O)=C1)=C)=O

Genes, in cluster order
- AO090010000172 (XP_023094066.1). predicted role: transport
- AO090010000171 (XP_001827206.1). predicted role: biosynthetic, additional; domain order PKS_KS(Iterative-KS) - ACPS
- AO090010000170 (XP_001827205.1)
- AO090010000169 (XP_001827204.1). predicted role: transport
- AO090010000168 (XP_001827203.1). predicted role: biosynthetic, additional; domain order TauD
- AO090010000167 (XP_023094065.1)
- AO090010000166 (XP_023094064.1)
- AO090010000165 (XP_001827200.3)
- AO090010000164 (XP_023094063.1)
- AO090010000163 (XP_023094062.1)
- AO090010000162 (XP_023094061.1)
- AO090010000161 (XP_001827196.1)
- AO090010000160 (XP_001827195.1). predicted role: transport
- AO090010000159 (XP_023094060.1)
- AO090010000156 (XP_001827193.1). predicted role: biosynthetic, additional; domain order SAT - PKS_AT
- AO090010000155 (XP_001827192.1)

References: PMID 30104550